MNXR170371: glycoprotein endo-alpha-1,2-mannosidase

Reaction: alpha-D-glucosyl-(1->3)-D-mannopyranose + N(4)-{alpha-D-Man-(1->2)-alpha-D-Man-(1->3)-[alpha-D-Man-(1->2)-alpha-D-Man-(1->3)-[alpha-D-Man-(1->2)-alpha-D-Man-(1->6)]-alpha-D-Man-(1->6)]-beta-D-Man-(1->4)-beta-D-GlaNAc-(1->4)-beta-D-GlcNAc}-L-asparaginyl-[protein] (N-glucan mannose isomer 8A1,2,3B1,2) = N-{alpha-Glc-(1->3)-alpha-Man-(1->2)-alpha-Man-(1->2)-alpha-Man-(1->3)-[alpha-Man-(1->2)-alpha-Man-(1->3)-[alpha-Man-(1->2)-alpha-Man-(1->6)]-alpha-Man-(1->6)]-beta-Man-(1->4)-beta-GlcNAc-(1->4)-beta-GlcNAc}-L-asparaginyl-[protein] + H2O
Not balanced or not checked.
Compounds:
- alpha-D-glucosyl-(1->3)-D-mannopyranose (MNXM10652; chebi:52996), C12H22O11, charge 0, SMILES OC[C@H]1O[C@H](O[C@H]2[C@H](O)[C@@H](CO)OC(O)[C@H]2O)[C@H](O)[C@@H](O)[C@@H]1O
- N(4)-{alpha-D-Man-(1->2)-alpha-D-Man-(1->3)-[alpha-D-Man-(1->2)-alpha-D-Man-(1->3)-[alpha-D-Man-(1->2)-alpha-D-Man-(1->6)]-alpha-D-Man-(1->6)]-beta-D-Man-(1->4)-beta-D-GlaNAc-(1->4)-beta-D-GlcNAc}-L-asparaginyl-[protein] (N-glucan mannose isomer 8A1,2,3B1,2) (MNXM1090808; rheaG:14011)
- N-{alpha-Glc-(1->3)-alpha-Man-(1->2)-alpha-Man-(1->2)-alpha-Man-(1->3)-[alpha-Man-(1->2)-alpha-Man-(1->3)-[alpha-Man-(1->2)-alpha-Man-(1->6)]-alpha-Man-(1->6)]-beta-Man-(1->4)-beta-GlcNAc-(1->4)-beta-GlcNAc}-L-asparaginyl-[protein] (MNXM1090807; rheaG:14010)
- H2O (WATER; mnx:WATER), H2O, charge 0, SMILES [H]O[H]
EC numbers: 3.2.1.130 (glycoprotein endo-alpha-1,2-mannosidase)

The same reaction in each source database:
- Rhea 54824: N-{alpha-Glc-(1->3)-alpha-Man-(1->2)-alpha-Man-(1->2)-alpha-Man-(1->3)-[alpha-Man-(1->2)-alpha-Man-(1->3)-[alpha-Man-(1->2)-alpha-Man-(1->6)]-alpha-Man-(1->6)]-beta-Man-(1->4)-beta-GlcNAc-(1->4)-beta-GlcNAc}-L-asparaginyl-[protein] + H2O = alpha-D-glucosyl-(1->3)-D-mannopyranose + N(4)-{alpha-D-Man-(1->2)-alpha-D-Man-(1->3)-[alpha-D-Man-(1->2)-alpha-D-Man-(1->3)-[alpha-D-Man-(1->2)-alpha-D-Man-(1->6)]-alpha-D-Man-(1->6)]-beta-D-Man-(1->4)-beta-D-GlaNAc-(1->4)-beta-D-GlcNAc}-L-asparaginyl-[protein] (N-glucan mannose isomer 8A1,2,3B1,2)
